Isaacs syndrome
KEGG disease H01804
Category: Nervous system disease; Musculoskeletal disease

Isaacs syndrome is a rare neuromuscular disorder of continuous muscle fibre activity resulting from peripheral nerve hyper excitability. Symptoms commonly include myokymia, pseudomyotonia, muscle cramps and stiffness. It is caused by voltage-gated potassium channel dysfunction and may be inherited or acquired. Recent evidences suggest that autoantibodies against voltage-gated potassium channels (VGKC-Abs) are associated with this disease. Treatment commonly includes anticonvulsants, immunosuppressive therapy and plasma exchange.

Classification:
* Human diseases in ICD-11 classification > 08 Diseases of the nervous system > Diseases of neuromuscular junction or muscle > Primary disorders of muscles > 8C71  Myotonic disorders

Cross-references:
* ICD-11: 8C71.4
* MeSH: D020386

References:
* Lide B et al. Isaacs' syndrome in pregnancy. BMJ Case Rep 2014:bcr2014206704 (2014) doi:10.1136/bcr-2014-206704
* Takahashi H et al. Development of Isaacs' syndrome following complete recovery of voltage-gated potassium channel antibody-associated limbic encephalitis. J Neurol Sci 275:185-7 (2008) doi:10.1016/j.jns.2008.07.034
* Meyniel C et al. Dramatic improvement of refractory Isaacs' syndrome after treatment with dronabinol. Clin Neurol Neurosurg 113:323-4 (2011) doi:10.1016/j.clineuro.2010.11.006
* Panzer J and Dalmau J. Movement disorders in paraneoplastic and autoimmune disease. Curr Opin Neurol 24:346-53 (2011) doi:10.1097/WCO.0b013e328347b307
